Mutation-inactivated TGFBR2 to TGF-beta signaling pathway
KEGG network element N00064, Homo sapiens
Type: Variant

Definition:
(TGFBR2*+TGFBR1) // (SMAD2,SMAD3)

Steps:
Step 1: (TGFBR2*+TGFBR1) has lost its interaction with (SMAD2,SMAD3).

Variants:
  7048v1 (TGFBR2*)  TGFBR2 mutation

Genes:
  TGFBR2; transforming growth factor beta receptor 2 (GeneID 7048)
  TGFBR1; transforming growth factor beta receptor 1 (GeneID 7046)
  SMAD2; SMAD family member 2 (GeneID 4087)
  SMAD3; SMAD family member 3 (GeneID 4088)

Network maps:
  Colorectal cancer (nt06260)
  TGFB signaling (cancer) (nt06218)

Pathways:
  Colorectal cancer (hsa05210)

Diseases:
  Colorectal cancer (H00020)

References:
  Roman C et al. TGF-beta and colorectal carcinogenesis.
  Li F et al. TGF-beta signaling in colon cancer cells. World J Surg 29:306-11 (2005) doi:10.1007/s00268-004-7813-6
  Elliott RL and Blobe GC. Role of transforming growth factor Beta in human cancer. J Clin Oncol 23:2078-93 (2005) doi:10.1200/JCO.2005.02.047
  Blobe GC et al. Role of transforming growth factor beta in human disease. N Engl J Med 342:1350-8 (2000) doi:10.1056/NEJM200005043421807
